PRORP: pathway-derived functional interactions
Reactome functional interaction network. Organism: Homo sapiens.

PRORP acts on [activation] ELAC2.
PRORP is functionally linked, without direction, to [same complex] HSD17B10, TRMT10C.